Reaction: phosphatidylethanolamine [side 1] + H(+) [side 1] + ADP [side 1] + phosphate [side 1] = phosphatidylethanolamine [side 2] + ATP [side 1] + H2O [side 1]
Mass and charge balanced. Transport between compartments.
Compounds:
- phosphatidylethanolamine (MNXM115; chebi:16038), C7H12NO8P*2, charge 0, SMILES [*]C(=O)OCC(COP(=O)(O)OCCN)OC([*])=O
- H(+) (MNXM1; mnx:PROTON), H, charge 1, SMILES [H+]
- ADP (MNXM40333; chebi:456216), C10H12N5O10P2, charge -3, SMILES NC1=NC=NC2=C1N=CN2[C@@H]1O[C@H](COP(=O)([O-])OP(=O)([O-])[O-])[C@@H](O)[C@H]1O
- phosphate (MNXM9; chebi:43474), HO4P, charge -2, SMILES [H]OP(=O)([O-])[O-]
- ATP (MNXM3; chebi:30616), C10H12N5O13P3, charge -4, SMILES NC1=NC=NC2=C1N=CN2[C@@H]1O[C@H](COP(=O)([O-])OP(=O)([O-])OP(=O)([O-])[O-])[C@@H](O)[C@H]1O
- H2O (WATER; mnx:WATER), H2O, charge 0, SMILES [H]O[H]

The same reaction in each source database:
- BiGG: ADP C10H12N5O10P2 [cytosol] + H+ [cytosol] + Phosphate [cytosol] + Phosphatidylethanolamine (homo sapiens) [cytosol] = ATP C10H12N5O13P3 [cytosol] + H2O H2O [cytosol] + Phosphatidylethanolamine (homo sapiens) [extracellular]

Names: Phosphatidylethanolamine flippase

Source identifiers: BiGG PEFLIP
MetaNetX MNXR102477
